dithiogliotoxin (cpd34065) in ModelSEED biochemistry

formula C13H15N2O4S2, charge -1, mass 328.4; SMILES CN1C(=O)[C@]2(S)CC3=CC=C[C@H](O)[C@H]3N2C(=O)[C@]1([S-])CO; InChIKey XKTXYYQCJXOOPZ-RBJBARPLSA-M

Synonyms: dithiolgliotoxin

MetaCyc CPD-17453

Formed in:
- NADH-P-OR-NOP + gliotoxin <=> NAD-P-OR-NOP + dithiogliotoxin (rxn44659)
Consumed in:
- S-Adenosyl-L-methionine + dithiogliotoxin <=> S-Adenosyl-homocysteine + MmGT (rxn45135)